Pathway: GMP biosynthesis via salvage pathway
Organism: Escherichia coli O157:H7 (strain EC4115 / EHEC)

Class: Purine metabolism

Sub-pathway: GMP from guanine
Step 1 of 1: Xanthine-guanine phosphoribosyltransferase, gene gpt (ECH74115_0283), UniProt B5Z1I2, EC 2.4.2.-, 2.4.2.22
  guanine + 5-phospho-alpha-D-ribose 1-diphosphate => GMP + diphosphate [RHEA:25424]
  xanthine + 5-phospho-alpha-D-ribose 1-diphosphate => XMP + diphosphate [RHEA:10800]
  hypoxanthine + 5-phospho-alpha-D-ribose 1-diphosphate => IMP + diphosphate [RHEA:17973]
  Cofactors: Mg(2+)
  Location: Cell inner membrane; Peripheral membrane protein
  Function: Purine salvage pathway enzyme that catalyzes the transfer of the ribosyl-5-phosphate group from 5-phospho-alpha-D-ribose 1-diphosphate (PRPP) to the N9 position of the 6-oxopurines guanine and xanthine to form the corresponding ribonucleotides GMP (guanosine 5'-monophosphate) and XMP (xanthosine 5'-monophosphate), with the release of PPi. To a lesser extent, also acts on hypoxanthine.
  Evidence for the pathway: by sequence model
